puromycin biosynthesis

Organisms with evidence: Streptomyces alboniger
Source: MetaCyc
The source copy stores no step order; order and directions below are inferred from shared metabolites.

Steps:
1. ATP + NAD+ => H+ + 3'-keto-3'-dehydroATP + NADH (RXN-9444)
   enzyme: NAD-dependent ATP dehydrogenase, gene not recorded; cofactors: Mg2+, Mn2+; inhibited by Zn2+
   enzyme: NAD-dependent ATP dehydrogenase [Streptomyces alboniger], encoded by pur10
2. 3'-keto-3'-dehydroATP => 3'-amino-3'-deoxyATP (RXN-9445)
   no enzyme is linked to this step in the database
3. 3'-amino-3'-deoxyATP + H2O => 3'-amino-3'-deoxyAMP + diphosphate + H+ (RXN-9446)
   enzyme: 3'-amino-3'-deoxyATP pyrophosphohydrolase, gene not recorded; cofactors: Mg2+; activated by L-dithiothreitol
   enzyme: 3'-amino-3'-deoxyATP pyrophosphohydrolase [Streptomyces alboniger], encoded by pur7
4. 3'-amino-3'-deoxyAMP + H2O => 3'-amino-3'-deoxyadenosine + phosphate (RXN-9447)
   enzyme: 3'-amino-3'-deoxyAMP monophosphatase, gene not recorded; cofactors: Mg2+
   enzyme: 3'-amino-3'-deoxyAMP monophosphatase [Streptomyces alboniger], encoded by pur3
5. 3'-amino-3'-deoxyadenosine + L-tyrosine => N6,N6,O-tridemethylpuromycin + H2O (RXN-9448)
   enzyme: N6,N6,O-tridemethylpuromycin synthetase, gene not recorded; cofactors: Mg2+, ATP
   enzyme: N6,N6,O-tridemethylpuromycin synthetase [Streptomyces alboniger], encoded by pur6
6. N6,N6,O-tridemethylpuromycin + acetyl-CoA => H+ + N-acetyl-N6,N6,O-tridemethylpuromycin + coenzyme A (RXN-9449)
   enzyme: N6,N6,O-tridemethylpuromycin N-acetyltransferase [Streptomyces alboniger], encoded by pac (P13249)
7. S-adenosyl-L-methionine + N-acetyl-N6,N6,O-tridemethylpuromycin => H+ + N-acetyl-N6,O-didemethylpuromycin + S-adenosyl-L-homocysteine (RXN-9450)
   enzyme: puromycin N-methyltransferase, gene not recorded
8. S-adenosyl-L-methionine + N-acetyl-N6,O-didemethylpuromycin => H+ + N-acetyl-O-demethylpuromycin + S-adenosyl-L-homocysteine (RXN-9451)
   enzyme: puromycin N-methyltransferase, gene not recorded
9. S-adenosyl-L-methionine + N-acetyl-O-demethylpuromycin => H+ + N-acetylpuromycin + S-adenosyl-L-homocysteine (EC 2.1.1.38; RXN-9452)
   enzyme: N-acetyl-O-demethylpuromycin O-methyltransferase [Streptomyces alboniger], encoded by dmpM (P42712)
10. N-acetylpuromycin + H2O => puromycin + acetate (RXN-9453)
   enzyme: N-acetylpuromycin N-acetylhydrolase, gene not recorded; inhibited by Mg2+
   enzyme: N-acetylpuromycin N-acetylhydrolase [Streptomyces alboniger], encoded by napH; located in extracellular space

Genes (7): pur10, pur7, pur3, pur6, pac, dmpM, napH

Identifier: PWY-5929
Pathway class: Antibiotic Biosynthesis
Expected taxonomic range: Actinobacteria
